Organism: Homo sapiens

Regulation collected from pathway and interaction resources:
- KDR (Vascular endothelial growth factor receptor 2) activates [this gene product] [HPRD, Lit-BM-17, PhosphoPoint, SignaLink3; PMID 10329451, 23331499]
- Signalling regulators without a cited paper, each activates [this gene product]: VEGFD [Wang]
- AR (Androgen receptor) regulates transcription of [this gene product] [HTRIdb; PMID 20610535]
- Small molecules without a cited paper, each acts on [this gene product]: 30323 [CancerDrugsDB]
- Binding partners, no direction known: ACTG1 [HPRD, SPIKE; PMID 10903505, 16189514]; CFTR [HINT, InnateDB; PMID 18773956, 26618866]; COL2A1 [HPRD, SPIKE; PMID 1397263, 16189514]; EIF4G1 [HPRD, SPIKE; PMID 16169070]; FDFT1 [HPRD, SPIKE; PMID 16169070]; IFNGR2 [HPRD, InnateDB; PMID 16670301]; ITGB5 [HPRD, SPIKE; PMID 12769841, 16189514]; SUPT4H1 [HPRD, SPIKE; PMID 16169070]

Intercellular roles and location: ecm, extracellular, intracellular
SignaLink pathways: Receptor tyrosine kinase

Target: ANXA5
Identifier: P08758
Protein name: Annexin A5